glycolate and glyoxylate degradation III

Organisms with evidence: Escherichia coli str. K-12 substr. MG1655
Source: MetaCyc
The source copy stores no step order; order and directions below are inferred from shared metabolites.

Identifier: PWY-6649
Synonyms: glycolate and glyoxylate degradation III,3-hydroxyaspartate pathway; β-hydroxyaspartate pathway
Pathway class: Glycolate Degradation
Expected taxonomic range: Bacteria

Reaction steps:
1. an electron-transfer quinone [out] + glycolate => an electron-transfer quinol [out] + glyoxylate (EC 1.1.99.14; RXN0-7229)
   enzyme: glycolate dehydrogenase [Escherichia coli], encoded by glcD (b2979) + glcE (b4468) + glcF (b4467); located in inner membrane (sensu Gram-negative Bacteria), cytosol
2. glycine + glyoxylate => (3R)-3-hydroxy-L-aspartate (EC 4.1.3.14; RXN-11769)
   enzyme: L-erythro-3-hydroxyaspartate aldolase, gene not recorded; cofactors: Mg2+, pyridoxal 5'-phosphate
3. (3R)-3-hydroxy-L-aspartate => oxaloacetate + ammonium (EC 4.3.1.20; 4.3.1.20-RXN)
   enzyme: L-erythro-3-hydroxyaspartate ammonia-lyase, gene not recorded; cofactors: pyridoxal 5'-phosphate; inhibited by maleate (competitive), p-chloromercuribenzoate

Genes (3): glcD, glcE, glcF
